# LUC7L2
Organism: Homo sapiens
Identifier: Q9Y383
Protein name: Putative RNA-binding protein Luc7-like 2

Regulation collected from pathway and interaction resources:
1. ATM (Serine-protein kinase ATM) acts on LUC7L2 [SPIKE; PMID 17525332]
2. ULK2 (Serine/threonine-protein kinase ULK2) acts on LUC7L2 [HPRD, PhosphoPoint, SPIKE; PMID 16169070]
3. Signalling regulators without a cited paper, each activates LUC7L2: AKT1, PAK4 [PhosphoNetworks, Wang]
4. FOXP3 (Forkhead box protein P3) regulates transcription of LUC7L2 [HTRIdb; PMID 20554955]
5. hsa-miR-373-3p targets the mRNA of LUC7L2 [miRecords; PMID 15685193]
6. Binding partners, no direction known: ALB [HPRD, SPIKE; PMID 16169070]; APPBP2 [HuRI, IntAct; PMID 25416956, 32296183]; ATF7IP [HPRD, SPIKE; PMID 15231748]; ATRX [HPRD, SPIKE; PMID 16169070]; CADPS [HPRD, SPIKE; PMID 16169070]; CDK5RAP2 [HPRD, SPIKE; PMID 16169070]; CEP126 [HPRD, Lit-BM-17, SPIKE; PMID 15383276, 16169070, 17145710]; CHD3 [HPRD, SPIKE; PMID 16169070]; FXR1 [HPRD, SPIKE; PMID 16169070]; GADD45G [HPRD, Lit-BM-17, SPIKE; PMID 15383276, 21900206, 16713569]; IKBKG [InnateDB, Lit-BM-17; PMID 20098747]; ITPRID2 [HPRD, SPIKE; PMID 16169070]; KLHL20 [HPRD, SPIKE; PMID 16169070]; LPL [HPRD, SPIKE; PMID 16169070]; MAN2A2 [HPRD, SPIKE; PMID 16169070]; MAP1LC3B [HINT, HPRD, IntAct, Lit-BM-17, SPIKE; PMID 20562859, 16169070, 21900206]; NAP1L5 [HPRD, SPIKE; PMID 16169070]; NASP [HPRD, SPIKE; PMID 16169070]; NAT9 [HPRD, SPIKE; PMID 16169070]; NDUFA4L2 [HPRD, SPIKE; PMID 16169070]; NFYA [HuRI, IntAct; PMID 25416956, 31515488]; NKAP [HPRD, Lit-BM-17; PMID 16169070, 26186194]; NSF [HPRD, SPIKE; PMID 16169070]; NUTF2 [HPRD, SPIKE; PMID 16169070]; OFD1 [HPRD, SPIKE; PMID 16169070]; PEA15 [HPRD, SPIKE; PMID 16169070]; PTCD3 [HPRD, SPIKE; PMID 16169070, 17145710]; PTN [HPRD, SPIKE; PMID 16169070, 16713569]; RNPS1 [HINT, IntAct, SPIKE; PMID 17353931, 33961781, 17145710]; SAT1 [HPRD, SPIKE; PMID 16169070]
7. Binding partners, no direction known: SRPK1 [HINT, InnateDB, IntAct; PMID 23602568, 32707033, 33961781]; SRPK2 [HINT, InnateDB, IntAct; PMID 23602568, 32707033, 33961781, 34133714]; SRRM4 [HINT, HuRI; PMID 34133714]; SRSF6 [HuRI, IntAct; PMID 25416956, 31515488, 32296183]; SRSF7 [HuRI, IntAct; PMID 25416956, 31515488, 32296183]; SVIL [HPRD, SPIKE; PMID 16169070]; SYNE3 [HPRD, SPIKE; PMID 16169070]; UNC119 [HPRD, SPIKE; PMID 16169070]; YWHAG [DOMINO, HINT, HPRD, IntAct, SPIKE; PMID 15324660, 17353931, 29100370, 17145710]; ZCCHC10 [HPRD, SPIKE; PMID 16169070]; ZRSR2 [HINT, HuRI; PMID 34133714]

Intercellular roles and location: intracellular